MNXR179866: R_protein_N6__octanoyl_lysine_sulfur_sulfurtransferase

Reaction: 5'-deoxyadenosine (MNXM1103313) + L-methionine (MNXM738804) + Protein N6-(lipoyl)lysine (MNXM741254) = 2 sulfur (MNXM1107418) + S-adenosyl-L-methionine (MNXM1363767) + Protein N6-(octanoyl)lysine (MNXM4090)
Not balanced or not checked.

The same reaction in each source database:
- ModelSEED rxn31528 (R_protein_N6__octanoyl_lysine_sulfur_sulfurtransferase; R_R07767_c; R_protein_N6_octanoyl_lysine_sulfur_sulfurtransferase): S-Adenosyl-L-methionine + 2 S + Protein N6-(octanoyl)lysine = L-Methionine + H+ + 5'-Deoxyadenosine + Protein N6-(lipoyl)lysine
